Reaction: 2-hydroxy-5-methyl-cis,cis-muconic acid = 2-oxo-5-methyl-cis-muconate
Not balanced or not checked.

The same reaction in each source database:
- BiGG: 2-oxo-5-methyl-cis-muconate = 2-Hydroxy-5-methyl-cis,cis-muconate

Names: 4 oxalocrotonate tautomerase pXylene; 2-hydroxymuconate tautomerase
EC numbers: 5.3.2.6 (2-hydroxymuconate tautomerase)
Source identifiers: BiGG 4OT2
MetaNetX MNXR152698
